superpathway of jasmonoyl-amino acid conjugates biosynthesis

8 reactions in ModelSEED biochemistry, ordered through shared intermediates.

1. RXN-10435.c (rxn20909): ATP + L-Isoleucine + Jasmonate <=> PPi + AMP + H+ + (-)-Jasmonoyl-L-isoleucine. EC 6.3.-.-
2. RXN-10439.c (rxn20914): ATP + 1-Aminocyclopropane-1-carboxylate + Jasmonic-Acids <=> PPi + AMP + H+ + Jasmonoyl-ACCs. EC 6.3.-.-, 6.3.2.M5; dG'0 -8.5 +/- 0.5 kcal/mol (eQuilibrator)
3. RXN-10449.c (rxn20922): ATP + L-Glutamine + Jasmonic-Acids <=> PPi + AMP + H+ + Jasmonoyl-Glutamines. EC 6.3.-.-
4. RXN-10455.c (rxn20928): ATP + L-Isoleucine + Jasmonic-Acids <=> PPi + AMP + H+ + Jasmonoyl-Isoleucines. EC 6.3.-.-
5. RXN-10456.c (rxn20930): ATP + L-Phenylalanine + Jasmonic-Acids <=> PPi + AMP + H+ + Jasmonoyl-Phenylalanines. EC 6.3.-.-
6. RXN-10457.c (rxn20931): ATP + L-Valine + Jasmonic-Acids <=> PPi + AMP + H+ + Jasmonoyl-Valines. EC 6.3.-.-
7. RXN-10459.c (rxn20932): ATP + L-Leucine + Jasmonic-Acids <=> PPi + AMP + H+ + Jasmonoyl-Leucines. EC 6.3.-.-
8. RXN-10455.c.metaexp.CPD-11259_CPD-731 (rxn37022): ATP + L-Isoleucine + (+)-7-Isojasmonic acid <=> PPi + AMP + H+ + (+)-7-iso-JA-L-Ile. EC 6.3.-.-

Classes: Jasmonate Biosynthesis; Plant Hormone Biosynthesis; Hormone Biosynthesis

Contains: jasmonoyl-amino acid conjugates biosynthesis I; jasmonoyl-amino acid conjugates biosynthesis II